Organism: Streptococcus gordonii str. Challis substr. CH1
Source: RegPrecise 3
Regulator type: RNA regulatory element
Size: 1 genes in 1 operons
Method: comparative genomics reconstruction; positions are relative to the first gene's start codon

Regulated operons:
- rpsO. Element: TTGGTTGCAGGCCAT... at -60 (score 27.8). Genes: rpsO (SGO_0333): SSU ribosomal protein S15p (S13e).

Regulon: S15 regulon
Biological process: Ribosome biogenesis
Regulator family: RF00114
Regulog: S15 - Streptococcaceae
